Candidate Homo sapiens genes, from OCR of the figure and alias matching: ARF6, SEMA3E, RRAS

Caption: Schematic representation of the antiangiogenic Sema3E-plexin D1 signaling pathway in endothelial cells. The activation of plexin D1 by Sema3E induces the association of the Ras GAP domain of plexin D1 with R-Ras, thus sequestering R-Ras, and promotes the rapid activation of Arf6, likely by stimulating Arf6 GEFs. This results in the inactivation of integrins and their subsequent internalization, respectively, thus inhibiting endothelial cell adhesion to the ECM by disrupting integrin-mediated adhesive structures and causing filopodial retraction in endothelial tip cells. Ultimately, this two-pronged mechanism by which the Sema3E-plexin D1 signaling system acts may provide a repulsive cue for endothelial cells, thereby providing protection from the aberrant sprouting and growth of new blood vessels.
Paper: Semaphorin 3E Initiates Antiangiogenic Signaling through Plexin D1 by Regulating Arf6 and R-Ras  . Atsuko Sakurai, et al. Mol Cell Biol. 2010 Jun;30(12):3086-3098. PMC2876686, F7
Pathway figure: Schematic representation of the antiangiogenic Sema3E-plexin D1 signaling pathway in endothelial cells
